Regulon: GutR regulon
Organism: Lactobacillus casei ATCC 334
Source: RegPrecise 3
Regulator type: Transcription factor
Regulation mode: activator
Size: 2 genes in 1 operons
Method: comparative genomics reconstruction; positions are relative to the first gene's start codon
Biological process: Sorbitol utilization
Effector: HPr, phosphocarrier protein; GutB, sorbitol-specific PTS EIIB component
Regulator family: BglG
Regulator locus tag: LSEI_2725
Regulog: GutR - Lactobacillaceae

Regulated operons:
- gutF-gutR. Site: TTTTCG-(8)-GGAAAA at -88 (score 7.5). Genes: gutF (LSEI_2729): Sorbitol-6-phosphate 2-dehydrogenase (EC 1.1.1.140); gutR (LSEI_2728): Sorbitol utilization transcriptional regulator GutR, BglG family.
